Pathway figure: Redox-Mediated and Ionizing-Radiation-Induced Inflammatory Mediators in Prostate Cancer Development and Treatment
Paper: Redox-Mediated and Ionizing-Radiation-Induced Inflammatory Mediators in Prostate Cancer Development and Treatment. Lu Miao, et al. Antioxid Redox Signal. 2014 Mar 20;20(9):1481-1500. PMC3936609, FIG. 5.

Caption: IL-6-mediated Jak-STAT3 signaling pathway. IL-6 signals through a cell-surface type 1 cytokine receptor complex composed of the ligand-binding protein of IL-6Rα and the signal-transducing component gp130 (glycoprotein of 130 kDa). IL-6 can also bind to soluble IL-6 receptor (sIL-6R), which lacks a membrane-signaling domain, and then with gp130 to mediate Jak phosphorylation and activation. Activated Jak family tyrosine kinases further phosphorylate STAT3, which in turn translocate to the nucleus and regulate target gene transcription. Many types of growth factors, such as EGF, vascular endothelial growth factor (VEGF), FGF, and insulin-like type I growth factor (IGF), can aggregate with respective receptors and activate STAT3 signaling pathways.
